Automatic matches of the figure's words to Homo sapiens gene names (unchecked): FAS, AN, BCL2

Caption: Estrogen signaling pathway on KEGG enrichment diagram.
Paper: Drug-repurposing against COVID-19 by targeting a key signaling pathway: An in silico study. Ki Kwang Oh, et al. Med Hypotheses. 2021 Oct;155:110656-110656. PMC8349734, F4
Pathway figure: Drug-repurposing against COVID-19 by targeting a key signaling pathway: An in silico study
